Relations of Homo sapiens CDIN1 in Comparative Toxicogenomics Database, through Pathway Commons

CDIN1 is affected by (-)-epigallocatechin 3-gallate [PMID 22079256]; 4,4'-sulfonyldiphenol [PMID 31601247]; N(alpha)-methyl-L-tryptophan [PMID 31054353]; acrolein [PMID 32699268]; aflatoxin B1 [PMID 27153756]; all-trans-retinoic acid [PMID 33167477]; alpha-pinene [PMID 32699268]; aristolochic acid A [PMID 33212167]; bisphenol A [PMID 29275510]; cadmium atom [PMID 35301059]; cisplatin [PMID 27392435]; cyclosporin A [PMID 25562108, 27989131]; doxorubicin [PMID 29803840]; hydroquinone O-beta-D-glucopyranoside [PMID 17103032]; kojic acid [PMID 16595896]; ozone [PMID 32699268]; potassium chromate [PMID 22079256]; temozolomide [PMID 31758290]; testosterone [PMID 33359661]; valproic acid [PMID 23179753, 25979313, 27188386, 29154799]; volatile organic compound [PMID 32699268].